fucosterol
Danio rerio, Comparative Toxicogenomics Database, MeSH C015896

Effects on cell and tissue processes:
- [bisphenol A co-treated with Diethylhexyl Phthalate co-treated with nonylphenol co-treated with fucosterol] affects embryonic body morphogenesis, in Body Regions (PMID 27107150)
- fucosterol affects embryonic body morphogenesis, in Body Regions (PMID 27107150)
- fucosterol results in decreased growth involved in heart morphogenesis, in Heart (PMID 27107150)
- [bisphenol A co-treated with Diethylhexyl Phthalate co-treated with nonylphenol co-treated with fucosterol] affects head morphogenesis, in Head (PMID 27107150)
